microRNA: mmu-miR-187-5p
Species: Mus musculus
Database: miRTarBase
Content: experimentally tested microRNA to target interactions; genes are those of the organism named

Repressed targets with strong evidence (1):
- Icam1 (intercellular adhesion molecule 1): Luciferase reporter assay, Western blotting, qRT-PCR; PMID 33381563
